MNXR171164: reaction in the MetaNetX namespace

Reaction: a 5'-end (5'-methylphospho)-ribonucleoside-RNA (MNXM1091046) + S-adenosyl-L-methionine (MNXM1363767) = a 5'-end (5'-bismethylphospho)-ribonucleoside-RNA (MNXM1091047) + S-adenosyl-L-homocysteine (MNXM1102167)
Not balanced or not checked.
Compounds:
- a 5'-end (5'-methylphospho)-ribonucleoside-RNA (MNXM1091046; rheaG:15181)
- S-adenosyl-L-methionine (MNXM1363767; chebi:59789), C15H23N6O5S, charge 1, SMILES C[S+](CC[C@H]([NH3+])C(=O)[O-])C[C@H]1O[C@@H](N2C=NC3=C2N=CN=C3N)[C@H](O)[C@@H]1O
- a 5'-end (5'-bismethylphospho)-ribonucleoside-RNA (MNXM1091047; rheaG:15182)
- S-adenosyl-L-homocysteine (MNXM1102167; chebi:57856), C14H20N6O5S, charge 0, SMILES NC1=NC=NC2=C1N=CN2[C@@H]1O[C@H](CSCC[C@H]([NH3+])C(=O)[O-])[C@@H](O)[C@H]1O

The same reaction in each source database:
- Rhea 58660: a 5'-end (5'-methylphospho)-ribonucleoside-RNA + S-adenosyl-L-methionine = a 5'-end (5'-bismethylphospho)-ribonucleoside-RNA + S-adenosyl-L-homocysteine
